Reaction: 5-hydroxypentanoate:NAD+ oxidoreductase
KEGG reaction R10981

[Equation]
5-Hydroxypentanoate + NAD+ <=> 5-Oxopentanoate + NADH + H+

[Compounds]
NAD+ (C00003, C21H28N7O14P2)
NADH (C00004, C21H29N7O14P2)
H+ (C00080, H)
5-Hydroxypentanoate (C02804, C5H10O3)
5-Oxopentanoate (C03273, C5H8O3)

[Substrate-product pairs]
NAD+ / NADH (RC00001)
5-Hydroxypentanoate / 5-Oxopentanoate (RC00087)

[Enzymes]
(EC 1.1.1.-)
